MNXR204315: reaction in the MetaNetX namespace

Reaction: Bosentan (MNXM1560569) [side 1] = Bosentan (MNXM1560569) [side 2]
Mass and charge balanced. Transport between compartments.
Compounds:
- Bosentan (MNXM1560569; vmhM:bsn), C27H28N5O6S, charge -1, SMILES COC1=CC=CC=C1OC1=C(OCCO)N=C(C2=NC=CC=N2)N=C1[N-]S(=O)(=O)C1=CC=C(C(C)(C)C)C=C1

The same reaction in each source database:
- VMH BSNte: Bosentan [cytosol] => Bosentan [extracellular]
- VMH BSNtepp: Bosentan [cytosol] => Bosentan [periplasm]
- VMH BSNtex: Bosentan [extracellular] => Bosentan [periplasm]
